RHEA:73955: Oxidoreductases; Acting on the CH-CH group of donors; With NAD(+) or NADP(+) as acceptor

Enzyme classification: EC 1.3.1.131, Oxidoreductases; Acting on the CH-CH group of donors; With NAD(+) or NADP(+) as acceptor
Equation: 3,4-dihydroxystyrene + NADH + H(+) = 4-ethylcatechol + NAD(+)
Left side:
- 3,4-dihydroxystyrene: CHEBI:1390; formula C8H8O2, charge 0; SMILES C=Cc1ccc(O)c(O)c1
- NADH [NADH(2−)]: CHEBI:57945; formula C21H27N7O14P2, charge -2; SMILES NC(=O)C1=CN([C@@H]2O[C@H](COP(=O)([O-])OP(=O)([O-])OC[C@H]3O[C@@H](n4cnc5c(N)ncnc54)[C@H](O)[C@@H]3O)[C@@H](O)[C@H]2O)C=CC1
- H(+) [hydron]: CHEBI:15378; formula H, charge 1; SMILES [H+]
Right side:
- 4-ethylcatechol [4-Ethyl-1,2-benzenediol]: CHEBI:179260; formula C8H10O2, charge 0; SMILES CCc1ccc(O)c(O)c1
- NAD(+) [NAD(1−)]: CHEBI:57540; formula C21H26N7O14P2, charge -1; SMILES NC(=O)c1ccc[n+]([C@@H]2O[C@H](COP(=O)([O-])OP(=O)([O-])OC[C@H]3O[C@@H](n4cnc5c(N)ncnc54)[C@H](O)[C@@H]3O)[C@@H](O)[C@H]2O)c1
Reaction SMILES (left to right): C=CC1=CC=C(O)C(O)=C1.NC(=O)C1=CN([C@@H]2O[C@H](COP(=O)([O-])OP(=O)([O-])OC[C@H]3O[C@@H](N4C=NC5=C4N=CN=C5N)[C@H](O)[C@@H]3O)[C@@H](O)[C@H]2O)C=CC1.[H+]>>CCC1=CC(O)=C(O)C=C1.NC(=O)C1=CC=C[N+]([C@@H]2O[C@H](COP(=O)([O-])OP(=O)([O-])OC[C@H]3O[C@@H](N4C=NC5=C4N=CN=C5N)[C@H](O)[C@@H]3O)[C@@H](O)[C@H]2O)=C1
Status: approved, chemically balanced.
Cross-references: MetaCyc RXN2DDB-4

Enzymes curated in Swiss-Prot (1 proteins, 1 organisms):
- Lactiplantibacillus plantarum (strain ATCC BAA-793 / NCIMB 8826 / WCFS1) (Lactobacillus plantarum): vprA, Vinyl phenol reductase (F9USN6; physiological direction left-to-right; experimental; PMID:29934329)

Literature: PMID:29934329
